GBA2 (Non-lysosomal glucosylceramidase, Q9HCG7, 1), Homo sapiens
============================================================

Lipid metabolism enzyme curated in SwissLipids (SLP:000001932). Curated reactions: 1.

- beta-D-glucosyl-(1->3)-O-lithocholate + H2O => D-glucose + lithocholate [RHEA:58345]